Compound: Kaur-16-en-18-oic acid
KEGG compound C11874
Also called: (-)-Kaur-16-en-19-oic acid; Kaurenic acid; Kaurenoic acid; ent-Kaur-16(17)-en-19-oic acid; ent-Kaurenoic acid; ent-Kaur-16-en-19-oic acid; ent-Kaur-16-en-19-oate

Properties
  Formula: C20H30O2
  Exact mass: 302.2246
  Mol weight: 302.45

Reactions
  Kaur-16-en-18-al + [Reduced NADPH---hemoprotein reductase] + Oxygen <=> Kaur-16-en-18-oic acid + [Oxidized NADPH---hemoprotein reductase] + H2O (R06293, EC 1.14.14.86)
  Kaur-16-en-18-oic acid + [Reduced NADPH---hemoprotein reductase] + Oxygen <=> ent-7alpha-Hydroxykaur-16-en-19-oic acid + [Oxidized NADPH---hemoprotein reductase] + H2O (R06294, EC 1.14.14.107)
  ent-Kaurene + 3 [Reduced NADPH---hemoprotein reductase] + 3 Oxygen <=> Kaur-16-en-18-oic acid + 3 [Oxidized NADPH---hemoprotein reductase] + 4 H2O (R10066, EC 1.14.14.86, 1.14.13.78)
  Kaur-16-en-18-oic acid + 3 [Reduced NADPH---hemoprotein reductase] + 3 Oxygen <=> Gibberellin A12 + 3 [Oxidized NADPH---hemoprotein reductase] + 4 H2O (R10067, EC 1.14.14.107, 1.14.13.79)

Pathways
  Diterpenoid biosynthesis (map00904)
  Metabolic pathways (map01100)
  Biosynthesis of secondary metabolites (map01110)

Modules
  Gibberellin A12 biosynthesis, GAPP => GA12 (M00927)
  Gibberellin A1 biosynthesis, GGPP => GA1 (M00929)

Classification
  Lipids > PR  Prenol lipids > PR01 Isoprenoids > PR0104 C20 isoprenoids (diterpenes) > PR010413 Kaurane and phyllocladane diterpenoids
  Phytochemical compounds > Terpenoids > Diterpenoids (C20) > Kaurenes

Cross-references
  CAS: 6730-83-2
  PubChem: 14036
  ChEBI: 15417
  LIPIDMAPS: LMPR0104130004
  KNApSAcK: C00000881
  PDB-CCD: NE4[PDBj]
  NIKKAJI: J133.946J
